The sorting mechanism of exosomal miRNA MiRNA genes are transcribed into primary miRNAs (pri-miRNA) by Pol-II
Effect of exosomal miRNA on cancer biology and clinical applications. Zhenqiang Sun, et al. Mol Cancer. 2018;17:147. PMC6182840, F1

The sorting mechanism of exosomal miRNA MiRNA genes are transcribed into primary miRNAs (pri-miRNA) by Pol-II. Then with the catalytic action of DGCR8 and Drosha complex, pri-RNA are transmitted into pre-miRNA, which are exported out of the nucleus by exportin5 complex. In the cytoplasm, the pre-miRNAs are digested by the Dicer complex into double-stranded miRNAs, which turn to be single-stranded ones, mature miRNAs, in the next step by Helicase. Mature miRNAs are sorted into exosomes via four potential modes: a the miRISC-related pathway; b nSMase2-dependent pathway; c miRNA motif and sumoylated hnRNPs-dependent pathway; d 3’miRNA sequence-dependent pathway. e Knockdown of Rab27 or their effectors, SYTL4 and EXPH5, could inhibit secretion of exosomes in HeLa cells. f Both the tumor repressor protein p53 and its downstream effector TSAP6 could enhance exosome production

Candidate Homo sapiens genes, from OCR of the figure and alias matching: SYTL4, DROSHA, AGO2, EXPH5
